# MdcY regulon

Organism: Azorhizobium caulinodans ORS 571
Source: RegPrecise 3
Regulator type: Transcription factor
Size: 6 genes in 2 operons
Method: comparative genomics reconstruction; positions are relative to the first gene's start codon

Regulated operons:
Operon matA-matB-matP-matQ-matM
  Site: TTGCATACAT at -174 (score 4.3)
  matA (AZC_3297): Malonyl-CoA decarboxylase (EC 4.1.1.9)
  matB (AZC_3298): Malonyl-CoA synthase
  matP (AZC_3299): TRAP malonate transporter, periplasmic subunit
  matQ (AZC_3300): TRAP malonate transporter, small permease subunit
  matM (AZC_3301): TRAP malonate transporter, large permease subunit
Operon mdcY
  Site: ATGTATGCAA at -42 (score 4.3)
  mdcY (AZC_3296): Transcriptional regulator of malonate metabolism, GntR family

Biological process: Malonate metabolism
Regulator family: GntR/Others
Regulator locus tag: AZC_3296
Regulog: MdcY - Rhizobiales
